Pathway figure: Sodium acetate regulates milk fat synthesis through the activation of GPR41/GPR43 signaling pathway
Paper: Sodium acetate regulates milk fat synthesis through the activation of GPR41/GPR43 signaling pathway. Yingao Qi, et al. Front Nutr. 2023;10:1098715. PMC10035050, F6
Possible Homo sapiens genes, matched automatically to the figure's text: ACACA, FASN, DGAT1

Caption: Graphical abstract
